The proposed catechin biosynthetic pathway in Camellia sinensis
Expression of Key Structural Genes of the Phenylpropanoid Pathway Associated with Catechin Epimerization in Tea Cultivars. Changsong Chen, et al. Front Plant Sci. 2017;8:702. PMC5413559, F5

The proposed catechin biosynthetic pathway in Camellia sinensis. Abbreviations of enzymes are as follows: CHS, chalcone synthase (EC 2.3.1.74); CHI, chalcone isomerase (EC 5.5.1.6); F3H, flavanone 3-hydroxylase (EC 1.14.11.9); F3′5′H, flavonoid 3′,5′-hydroxylase (EC 1.14.13.88); F3′H, flavonoid 3′-hydroxylase (EC 1.14.13.21); DFR, dihydroflavonol 4-reductase (EC 1.1.1.219); ANS, anthocyanidin synthase (EC 1.14.11.19); ANR, anthocyanidin reductase (EC 1.3.1.77); LAR, leucoanthocyanidin reductase (EC 1.17.1.3).
